Gluconeogenesis in Azorhizobium caulinodans (strain ATCC 43989 / DSM 5975 / JCM 20966 / LMG 6465 / NBRC 14845 / NCIMB 13405 / ORS 571)

Class: Carbohydrate biosynthesis

Member: Fructose-1,6-bisphosphatase class 1, gene fbp (AZC_1811), UniProt A8I541, EC 3.1.3.11
  beta-D-fructose 1,6-bisphosphate + H2O = beta-D-fructose 6-phosphate + phosphate [RHEA:11064]
  Cofactors: Mg(2+)
  Location: Cytoplasm
  Evidence for the pathway: by sequence model
Member: Phosphoenolpyruvate carboxykinase (ATP), gene pckA (AZC_4063), UniProt A8ILP8, EC 4.1.1.49
  oxaloacetate + ATP = phosphoenolpyruvate + ADP + CO2 [RHEA:18617]
  Cofactors: Mn(2+)
  Location: Cytoplasm
  Function: Involved in the gluconeogenesis. Catalyzes the conversion of oxaloacetate (OAA) to phosphoenolpyruvate (PEP) through direct phosphoryl transfer between the nucleoside triphosphate and OAA.
  Evidence for the pathway: by sequence model
